MNXR195821: reaction in the MetaNetX namespace

Reaction: (2E,4Z)-3,8,8,8-tetrachloro-7-(4-chlorophenyl)-2-hydroxy-6-oxo-octa-2,4-dienoate + H(+) = 2,3-dihydroxy-DDT + O2
Mass and charge balanced.
Compounds:
- (2E,4Z)-3,8,8,8-tetrachloro-7-(4-chlorophenyl)-2-hydroxy-6-oxo-octa-2,4-dienoate (MNXM1370690; chebi:29000), C14H8Cl5O4, charge -1, SMILES O=C([O-])/C(O)=C(Cl)/C=C\C(=O)C(C1=CC=C(Cl)C=C1)C(Cl)(Cl)Cl
- H(+) (MNXM1; mnx:PROTON), H, charge 1, SMILES [H+]
- 2,3-dihydroxy-DDT (MNXM5435; chebi:46745), C14H9Cl5O2, charge 0, SMILES OC1=C(O)C(C(C2=CC=C(Cl)C=C2)C(Cl)(Cl)Cl)=CC=C1Cl
- O2 (MNXM735438; chebi:15379), O2, charge 0, SMILES O=O
EC numbers: 1.13.11.-

The same reaction in each source database:
- KEGG R05257: 2,3-Dihydroxy-1,1,1-trichloro-2,2-bis(4'-chlorophenyl)ethane + Oxygen <=> 6-Oxo-2-hydroxy-7-(4'-chlorophenyl)-3,8,8,8-tetrachloroocta-2E,4E-dienoate
